A KEGG ortholog group

Reactions catalysed:
- Hydrogen peroxide + 2 Glutathione <=> Glutathione disulfide + 2 H2O (R00274)

Pathways:
- Glutathione metabolism (map00480)
- Metabolic pathways (map01100)
- Thyroid hormone synthesis (map04918)
- Amyotrophic lateral sclerosis (map05014)
- Huntington disease (map05016)
- Pathways of neurodegeneration - multiple diseases (map05022)

Diseases:
- Anemia due to disorders of glutathione metabolism (H00668)

Functional classification:
- Enzymes > 1. Oxidoreductases > 1.11  Acting on a peroxide as acceptor > 1.11.1  Peroxidases > 1.11.1.9  this ortholog

Name of this ortholog: glutathione peroxidase
KEGG ortholog K00432
Symbol: gpx, btuE, bsaA
EC: 1.11.1.9

Genes in model organisms:
- Homo sapiens (human): GPX6, GPX1, GPX2, GPX3, GPX5, GPX7, GPX8
- Mus musculus (house mouse): Gpx1, Gpx2, Gpx3, Gpx5, Gpx7, Gpx8, Gpx6
- Drosophila melanogaster (fruit fly): Gtpx, Gpxl
- Caenorhabditis elegans (nematode): gpx-5, gpx-3, gpx-1, gpx-7, gpx-2
- Arabidopsis thaliana (thale cress): GPX8, GPX1, GPX2, GPX3, GPX4, GPX5, GPX6, GPX7
- Escherichia coli K-12 MG1655: btuE
- Bacillus subtilis subsp. subtilis 168: bsaA
- Rattus norvegicus (rat): Gpx5, Gpx1, Gpx6, Gpx2, Gpx8, Gpx7, Gpx3
- Danio rerio (zebrafish): gpx2, gpx1a, gpx8, gpx1b, gpx7, gpx9, gpx3
- Oryza sativa japonica (Japanese rice): 4330235, 4332876, 4336627, 4340341, 4350287
- Pseudomonas aeruginosa PAO1: PA0838, PA1287, PA2826

Cross-references:
- COG: COG0386
- GO: 0004602

References:
- Yoshimura S et al. Determination of nucleotide sequence of cDNA coding rat glutathione peroxidase and diminished expression of the mRNA in selenium deficient rat liver. Biochem Biophys Res Commun 154:1024-8 (1988) PMID:3408482
